Ortholog: pre-B-cell leukemia transcription factor 1
KEGG ortholog K09355
Symbol: PBX1

## Pathways
  Efferocytosis (map04148)
  Cortisol synthesis and secretion (map04927)
  Cushing syndrome (map04934)
  Transcriptional misregulation in cancer (map05202)

## Diseases
  B-cell acute lymphoblastic leukemia (H00001)
  Congenital anomalies of kidney and urinary tract (H01867)

## Functional classification
  KEGG Orthology (KO) > Brite Hierarchies > Protein families: genetic information processing > Transcription factors
  Transcription factors > Eukaryotic type > Helix-turn-helix > Homeo domain TALE

## Genes in model organisms
  Homo sapiens (human): PBX1
  Mus musculus (house mouse): Pbx1
  Drosophila melanogaster (fruit fly): exd
  Caenorhabditis elegans (nematode): ceh-40, ceh-20
  Rattus norvegicus (rat): Pbx1
  Danio rerio (zebrafish): pbx1b, pbx1a

## References
  Laurent A et al. PBX proteins: much more than Hox cofactors. Int J Dev Biol 52:9-20 (2008) doi:10.1387/ijdb.072304al
  Thameem F et al. Analysis of PBX1 as a candidate gene for type 2 diabetes mellitus in Pima Indians. Biochim Biophys Acta 1518:215-20 (2001) doi:10.1016/S0167-4781(01)00189-0
